# ginsenosidase type I
EC 3.2.1.193
Class: Hydrolases > Glycosylases > Glycosidases, i.e. enzymes that hydrolyse O- and S-glycosyl compounds
Systematic name: ginsenoside glucohydrolase

## Reaction
- (1) a protopanaxadiol-type ginsenoside with two glucosyl residues at position 3 + H2O = a protopanaxadiol-type ginsenoside with one glucosyl residue at position 3 + D-glucopyranose
- (2) a protopanaxadiol-type ginsenoside with one glucosyl residue at position 3 + H2O = a protopanaxadiol-type ginsenoside with no glycosidic modifications at position 3 + D-glucopyranose
- (3) a protopanaxadiol-type ginsenoside with two glycosyl residues at position 20 + H2O = a protopanaxadiol-type ginsenoside with a single glucosyl residue at position 20 + a monosaccharide

## Substrates
- protopanaxadiol-type ginsenoside with two glucosyl residues at position 3; H2O; protopanaxadiol-type ginsenoside with one glucosyl residue at position 3; protopanaxadiol-type ginsenoside with two glycosyl residues at position 20

## Products
- protopanaxadiol-type ginsenoside with one glucosyl residue at position 3; D-glucopyranose; protopanaxadiol-type ginsenoside with no glycosidic modifications at position 3; protopanaxadiol-type ginsenoside with a single glucosyl residue at position 20; monosaccharide

## Comment
- Ginsenosidase type I is slightly activated by Mg2+ or Ca2+ [1]. The enzyme hydrolyses the 3-O-beta-D-(1->2)-glucosidic bond, the 3-O-beta-D-glucopyranosyl bond and the 20-O-beta-D-(1->6)-glycosidic bond of protopanaxadiol-type ginsenosides. It usually leaves a single glucosyl residue attached at position 20 and one or no glucosyl residues at position 3. Starting with a ginsenoside that is glycosylated at both positions (e.g. ginsenoside Rb1, Rb2, Rb3, Rc or Rd), the most common products are ginsenoside F2 and ginsenoside C-K, with low amounts of ginsenoside Rh2.

## History
- EC 3.2.1.193 created 2014

## References
- Yu H et al. Purification and characterization of new special ginsenosidase hydrolyzing multi-glycisides of protopanaxadiol ginsenosides, ginsenosidase type I. Chem Pharm Bull (Tokyo) 55:231-5 (2007) PMID:17268094
